Target: SMIM5
Organism: Homo sapiens
Identifier: Q71RC9
Protein name: Small integral membrane protein 5

Regulation collected from pathway and interaction resources:
- Binding partners, no direction known: SGTA [HuRI, IntAct; PMID 32296183]

Intercellular roles and location: intracellular, transmembrane